SLTM (SAFB-like, transcription modulator)
Signalling relations curated in SPIKE. Organism: Homo sapiens.

- Upstream: ATM regulates (effect not stated) SLTM by phosphorylation [Matsuoka 2007, PMID 17525332] [Bennetzen 2010, PMID 20164059]
- Interacts with: PLXNB1 [PMID 12198496]